(2S)-3-(1H-indol-3-yl)-2-isocyanopropanoate,2-oxoglutarate:oxygen oxidoreductase (decarboxylating, 3-[(E)-2-isocyanoethenyl]-1H-indole-forming)
KEGG reaction R12083

## Equation
(2S)-3-(1H-Indol-3-yl)-2-isocyanopropanoate + 2-Oxoglutarate + Oxygen <=> 3-[(E)-2-Isocyanoethenyl]-1H-indole + Succinate + 2 CO2 + H2O

## Compounds
- H2O (C00001, H2O)
- Oxygen (C00007, O2)
- CO2 (C00011, CO2)
- 2-Oxoglutarate (C00026, C5H6O5)
- Succinate (C00042, C4H6O4)
- (2S)-3-(1H-Indol-3-yl)-2-isocyanopropanoate (C21892, C12H10N2O2)
- 3-[(E)-2-Isocyanoethenyl]-1H-indole (C21894, C11H8N2)

## Enzymes
- 3-[(E)-2-isocyanoethenyl]-1H-indole synthase (EC 1.14.20.12)

## Cross-references
- RHEA: 56707
